EC 3.2.1.117: amygdalin beta-glucosidase (BRENDA)
Reaction: (R)-amygdalin + H2O = (R)-Prunasin + D-glucose
Class: Hydrolases > Glycosylases > Glycosidases, i.e. enzymes that hydrolyse O- and S-glycosyl compounds
Synonyms: AH I', AH II', amygdalase, amygdalin glucosidase, amygdalin hydrolase, amygdalin hydrolase isozyme I', amygdalin hydrolase isozyme II', amygdalinase, beta-glucosidase, glucosidase, glycoside hydrolase
KEGG pathways: Biosynthesis of secondary metabolites; Cyanoamino acid metabolism
MetaCyc pathways: amygdalin and prunasin degradation; linamarin degradation; linustatin bioactivation

Petruccioli, M.; Brimer, L.; Cicalini, A.R.; Pulci, V.; Federici, F. Production and properties of the linamarase and amygdalase activities of Penicillium aurantiogriseum P35 (1999), Biosci. Biotechnol. Biochem., 63, 805-812.
Organisms: Penicillium aurantiogriseum
Reaction and mechanism: (R)-amygdalin + H2O = (R)-prunasin + D-glucose (extracellular enzyme that shows amygdalin as well as prunasin hydrolase activity)
Natural substrates and products: (R)-amygdalin + H2O -> (R)-prunasin + D-glucose (first step of cyanogenesis from amygdalin)
Substrates and products: (R)-amygdalin + H2O -> (R)-prunasin + D-glucose (very broad specificity); (R)-prunasin + H2O -> D-glucose + mandelonitrile (very effective substrate, EC 3.2.1.118 activity); cardiospermin 5-sulfate + H2O -> D-glucose + sulfuric acid mono-(3-cyano-3-hydroxy-2-methylenepropyl) ester (poor substrate); dhurrin + H2O -> D-glucose + 4-hydroxymandelonitrile; epivolkenin + H2O -> D-glucose + 1,4-dihydroxycyclopent-2-enecabonitrile (poor substrate); gynocardin + H2O -> D-glucose + 1,4,5-hydroxycyclopent-2-enecarbonitrile; linamarin + H2O -> D-glucose + acetone cyanohydrin (poor substrate); lucumin + H2O -> ? (poor substrate); passibiflorin + H2O -> D-glucose + 1,4-dihydroxycyclopent-2-enecabonitrile (poor substrate); sambunigrin + H2O -> D-glucose + mandelonitrile (very effective substrate); taxiphyllin + H2O -> D-glucose + 4-hydroxymandelonitrile; tetraphyllin B + H2O -> D-glucose + 1,4-dihydroxycyclopent-2-enecabonitrile (very effective substrate)
Metals and ions: Ca2+ (activating); Zn2+ (activating)
Activators (+): EDTA (activating)
Inhibitors (-): Ag+; Co2+; Cu2+; Fe3+; glucono-delta-lactone (complete inhibition at 1 mM); Mn2+
Molecular weight: 147000 Da (PG II, gel filtration); 247000 Da (PG I, gel filtration)
pH optimum: 6 (both isoforms)
Temperature optimum: 55 °C (PG I); 60 °C (PG II)
Thermal stability: 55 °C (PG I, half life: 2 h); 60 °C (PG II, half life: 7 h)

Swain, E.; Li, C.P.; Poulton, J.E. Tissue and subcellular localization of enzymes catabolizing (R)-amygdalin in mature Prunus serotina seeds (1992), Plant Physiol., 100, 291-300.
Organisms: Prunus serotina
Protein: Ehrh., black cherry
Natural substrates and products: (R)-amygdalin + H2O -> (R)-prunasin + D-glucose (first step of cyanogenesis from amygdalin)
Substrates and products: (R)-amygdalin + H2O -> (R)-prunasin + D-glucose
Specific activity: 6.5 µmol/min/mg (cotyledon extract); 9.9 µmol/min/mg (embryonic axes)
Source tissue: seed (procambial cells)

Li, C.P.; Swain, E.; Poulton, J.E. Prunus serotina amygdalin hydrolase and prunasin hydrolase. Purification, N-terminal sequencing, and antibody production (1992), Plant Physiol., 100, 282-290.
Organisms: Prunus serotina
Protein: Ehrh., black cherry
Reaction and mechanism: (R)-amygdalin + H2O = (R)-prunasin + D-glucose (four isoforms found, AH I, AH I', AH II, AH II')
Natural substrates and products: (R)-amygdalin + H2O -> (R)-prunasin + D-glucose (first step of cyanogenesis from amygdalin)
Substrates and products: (R)-amygdalin + H2O -> (R)-prunasin + D-glucose
KM: 1.65 mM for (R)-amygdalin (AH II'); 1.88 mM for (R)-amygdalin (AH II); 2.01 mM for (R)-amygdalin (AH I); 2.2 mM for (R)-amygdalin (AH I')
Specific activity: 0.45 µmol/min/mg (purified AH II'); 0.48 µmol/min/mg (purified AH I' and AH II); 0.58 µmol/min/mg (purified AH I)
Source tissue: seed
Post-translational modification: glycoprotein
Subunits: monomer (1 * 60000, SDS-PAGE)
Molecular weight: 52000 Da (all isoforms, gel filtration); 60000 Da (all isoforms, SDS-PAGE)
pH optimum: 4.5-5.5 (all isoforms)
Storage: 4°C, 10 mM histidine-HCl buffer, pH 6.0
Purification: four isoforms

Poulton, J.E.; Li, C.P. Tissue level compartmentation of (R)-amygdalin and amygdalin hydrolase prevents large-scale cyanogenesis in undamaged Prunus seeds (1994), Plant Physiol., 104, 29-35.
Organisms: Prunus domestica
Protein: plum, var. Stanley
Natural substrates and products: (R)-amygdalin + H2O -> (R)-prunasin + D-glucose (first step of cyanogenesis from amygdalin)
Substrates and products: (R)-amygdalin + H2O -> (R)-prunasin + D-glucose
Source tissue: seed (procambial cells)

Swain, E.; Poulton, J.E. Utilization of amygdalin during seedling development of Prunus serotina (1994), Plant Physiol., 106, 437-445.
Organisms: Prunus serotina
Natural substrates and products: (R)-amygdalin + H2O -> (R)-prunasin + D-glucose (first step of cyanogenesis from amygdalin)
Substrates and products: (R)-amygdalin + H2O -> (R)-prunasin + D-glucose
Source tissue: seed (cotyledons)
Molecular weight: 62000 Da (SDS-PAGE)
Purification: partial

Brimer, L.; Cicalini, A.R.; Federici, F.; Petruccioli, M. Production of beta-glycosidases (linamarase and amygdalase) and pectolytic enzymes by Penicillium spp. (1994), World J. Microbiol. Biotechnol., 10, 203-206.
Organisms: Penicillium sp.
Protein: several strains, highest activity during stationary growth phase
Natural substrates and products: (R)-amygdalin + H2O -> (R)-prunasin + D-glucose (first step of cyanogenesis from amygdalin)
Substrates and products: (R)-amygdalin + H2O -> (R)-prunasin + D-glucose
Localisation: extracellular

Zheng, L.; Poulton, J.E. Temporal and spatial expression of amygdalin hydrolase and (R)-(+)-mandelonitrile lyase in black cherry seeds (1995), Plant Physiol., 109, 31-39.
Organisms: Prunus serotina
Natural substrates and products: (R)-amygdalin + H2O -> (R)-prunasin + D-glucose (first step of cyanogenesis from amygdalin)
Substrates and products: (R)-amygdalin + H2O -> (R)-prunasin + D-glucose
Source tissue: seed (procambial cells)
Post-translational modification: glycoprotein
Molecular weight: 60300 Da (AH I, calculated from known amino acid sequence); 62000 Da (SDS-PAGE); 62000 Da (AH I)
Cloning: AH I, two clones of near full length cDNA

Brimer, L.; Nout, M.J.; Tuncel, G. Beta-glycosidase (amygdalase and linamarase) from Endomyces fibuliger (LU677): formation and crude enzyme properties (1998), Appl. Microbiol. Biotechnol., 49, 182-188.
Organisms: Saccharomycopsis fibuligera, Saccharomycopsis fibuligera LU677
Natural substrates and products: (R)-amygdalin + H2O -> (R)-prunasin + D-glucose (first step of cyanogenesis from amygdalin) [Saccharomycopsis fibuligera, Saccharomycopsis fibuligera LU677]
Substrates and products: (R)-amygdalin + H2O -> (R)-prunasin + D-glucose [Saccharomycopsis fibuligera, Saccharomycopsis fibuligera LU677]
Localisation: extracellular [Saccharomycopsis fibuligera]
pH optimum: 6 [Saccharomycopsis fibuligera]
Temperature optimum: 40 °C [Saccharomycopsis fibuligera]

Syrigos, K.N.; Rowlinson-Busza, G.; Epenetos, A.A. In vitro cytotoxicity following specific activation of amygdalin by beta-glucosidase conjugated to a bladder cancer-associated monoclonal antibody (1998), Int. J. Cancer, 78, 712-719.
Organisms: Prunus dulcis
Protein: var. sativa
Natural substrates and products: (R)-amygdalin + H2O -> (R)-prunasin + D-glucose (first step of cyanogenesis from amygdalin)
Substrates and products: (R)-amygdalin + H2O -> (R)-prunasin + D-glucose
Application: medicine (chemotherapy, conjugate with antibody)

Brimer, L.; Cicalini, A.R.; Federici, F.; Petruccioli, M. Amygdalin degradation by Mucor circinelloides and Penicillium aurantiogriseum: mechanisms of hydrolysis (1998), Arch. Microbiol., 169, 106-112.
Organisms: Mucor circinelloides, Penicillium aurantiogriseum
Reaction and mechanism: (R)-amygdalin + H2O = (R)-prunasin + D-glucose (extracellular enzyme that shows amygdalin as well as prunasin hydrolase activity) [Penicillium aurantiogriseum, Mucor circinelloides]; (R)-amygdalin + H2O = (R)-prunasin + D-glucose (prunasin hydrolysis is much slower than amygdalin hydrolysis) [Penicillium aurantiogriseum, Mucor circinelloides]
Natural substrates and products: (R)-amygdalin + H2O -> (R)-prunasin + D-glucose (first step of cyanogenesis from amygdalin) [Penicillium aurantiogriseum, Mucor circinelloides]
Substrates and products: (R)-amygdalin + H2O -> (R)-prunasin + D-glucose [Penicillium aurantiogriseum, Mucor circinelloides]; (R)-prunasin + H2O -> D-glucose + mandelonitrile [Penicillium aurantiogriseum, Mucor circinelloides]
Localisation: extracellular [Penicillium aurantiogriseum, Mucor circinelloides]
Molecular weight: 58800 Da (PG I, SDS-PAGE) [Penicillium aurantiogriseum]; 66400 Da (PG II, SDS-PAGE) [Penicillium aurantiogriseum]

Zhou, J.; Hartmann, S.; Shepherd, B.K.; Poulton, J.E. Investigation of the microheterogeneity and aglycone specificity-conferring residues of black cherry prunasin hydrolases (2002), Plant Physiol., 129, 1252-1264.
Organisms: Prunus serotina
Protein: Q945G7
Reaction and mechanism: (R)-amygdalin + H2O = (R)-prunasin + D-glucose (high similarities with glycoside hydrolase family 1 enzymes)
Natural substrates and products: (R)-amygdalin + H2O -> (R)-prunasin + D-glucose (first step of cyanogenesis from amygdalin)
Substrates and products: (R)-amygdalin + H2O -> (R)-prunasin + D-glucose
Source tissue: leaf; seed
Variants: G394D (enhanced activity); S216H (enhanced activity); S216H/G394D (decreased activity); S216H/Y220I (enhanced activity); S216H/Y220I/G394D (decreased activity); S220I/G394D (decreased activity, EC 3.2.1.118 activity detected); Y220I (enhanced activity)
Cloning: AH I expressed in Pichia pastoris

Daenen, L.; Sterckx, F.; Delvaux, F.R.; Verachtert, H.; Derdelinckx, G. Evaluation of the glycoside hydrolase activity of a Brettanomyces strain on glycosides from sour cherry (Prunus cerasus L.) used in the production of special fruit beers (2008), FEMS Yeast Res., 8, 1103-1114.
Organisms: Aspergillus niger, Brettanomyces bruxellensis, Brettanomyces bruxellensis LD72, Prunus dulcis, no activity in Saccharomyces cerevisiae
Protein: strains LD25 and LD40 [no activity in Saccharomyces cerevisiae]
Substrates and products: amygdalin + H2O -> ? (is partially hydrolysed) [Brettanomyces bruxellensis, Brettanomyces bruxellensis LD72]; sour cherry glycoside + H2O -> benzaldehyde + eugenol + trans-isoeugenol + cis-isoeugenol + geraniol + ? (refermentation of a sour cherry juice supplemented beer) [Brettanomyces bruxellensis, Brettanomyces bruxellensis LD72]; sour cherry glycoside + H2O -> benzaldehyde + linalool + eugenol + ? [Aspergillus niger, Prunus dulcis]
Application: brewing (importance and role of certain Brettanomyces species in the production of fruit lambic beers such as Kriek) [Brettanomyces bruxellensis]
Names used: beta-glucosidase [Prunus dulcis, Brettanomyces bruxellensis]; glucosidase [Aspergillus niger]; glycoside hydrolase [Prunus dulcis, Brettanomyces bruxellensis]

Sanchez-Perez, R.; Juergensen, K.; Motawia, M.S.; Dicenta, F.; Mueller, B.L. Tissue and cellular localization of individual beta-glycosidases using a substrate-specific sugar reducing assay (2009), Plant J., 60, 894-906.
Organisms: Prunus dulcis
Protein: cultivars S3067 and Ramillete
Natural substrates and products: amygdalin + H2O -> prunasin + D-glucose
Substrates and products: 6-bromo-2-naphthyl-beta-D-glucopyranoside + H2O -> 6-bromo-2-naphthol + beta-D-glucopyranose
Localisation: cell wall; cytosol
Source tissue: cambium (around the vascular tissue in the root/stem axis of the embryo); cotyledon; embryo; leaf primordium (in the new developing cambial cells in the primordial leaves); mesocarp; the staining method using 6-bromo-2-naphthyl-beta-D-glucopyranoside does not distinguish between beta-glycosidases with different substrate specificity, like prunasin and amygdalin hydrolase; seed
Names used: amygdalin hydrolase

Sanchez-Perez, R.; Lindberg Moeller, B.; Olsen, C.; Dicenta, F. Cyanogenic glucoside patterns in sweet and bitter almonds (2009), Acta Hortic., 814, 481-486.
Organisms: Prunus dulcis
Natural substrates and products: amygdalin + H2O -> prunasin + D-glucose
Source tissue: cotyledon; endosperm; fruit; kernel (amygdalin contents in different genotypes, i.e. cultivars Ramillete, Marcona, Garrigues, and S3067, the content is high in bitter variants such as S3067, and low in sweet variants such as Ramillete, overview); leaf; petiole
Names used: amygdalin hydrolase

Shim, S.M.; Kwon, H. Metabolites of amygdalin under simulated human digestive fluids (2010), Int. J. Food Sci. Nutr., 61, 770-779.
Organisms: Homo sapiens
Natural substrates and products: (R)-amygdalin + H2O -> (R)-prunasin + D-glucose (amygdalin is decomposed by beta-glucosidase in the digestive fluid into glucose and prunasin, which is further hydrolyzed to mandelonitrile and then to benzaldehyde and hydrogen cyanide. Amygdalin, a toxic component, can cause fatal cyanide poisonings, chronic toxicity, and death)
Substrates and products: (R)-amygdalin + H2O -> (R)-prunasin + D-glucose (substrate and product determination in the in vitro system by mass spectrometry, method, overview)
Source tissue: Caco-2 cell (TC7 clone); digestive juice; small intestine (use of a simulated in vitro salivary-gastric-small intestinal digestion model system)
Application: diagnostics (evaluating intestinal absorption of amygdalin or prunasin, by estimating its transfer across the mucosal border as well as its uptake into the intestinal tissue, for judgement of toxication rusks, overview. Use of the enzyme in an in vitro digestion model with the Caco-2 cell to estimate the human oral bioavailability of cyanogenic compounds from food or plants, overview)

Del Cueto, J.; Moller, B.L.; Dicenta, F.; Sanchez-Perez, R. beta-Glucosidase activity in almond seeds (2018), Plant Physiol. Biochem., 126, 163-172 .
Organisms: Prunus dulcis
Natural substrates and products: (R)-amygdalin + H2O -> (R)-prunasin + D-glucose (the enzyme is involved in the metabolic pathway for the synthesis and catabolism of the cyanogenic glucosides prunasin and and amygdalin)
Substrates and products: (R)-amygdalin + H2O -> (R)-prunasin + D-glucose
Function: physiological function (the enzyme is involved in the metabolic pathway for the synthesis and catabolism of the cyanogenic glucosides prunasin and amygdalin)
Names used: amygdalin hydrolase